Regulon: Zur regulon
Species: Streptomyces avermitilis MA-4680
Database: RegPrecise 3
Biological process: Zinc homeostasis
Effector: Zinc ion, (Zn2+)
Regulator family: FUR
Regulator locus tag: SAV_5631
Regulog: Zur - Streptomycetaceae
Regulator type: Transcription factor
Regulation mode: repressor
Size: 11 genes in 3 operons
Method: comparative genomics reconstruction; positions are relative to the first gene's start codon

Regulated operons:
Operon znuA-znuC-znuB-zur
  Sites: TGTTGACAATCGTTTCCAGTT at -39 (score 5.3); TGTTGAAAATGACTGTCATGA at -17 (score 4.8)
  znuA (SAV_5634): Zinc ABC transporter, periplasmic-binding protein ZnuA
  znuC (SAV_5633): Zinc ABC transporter, ATP-binding protein ZnuC
  znuB (SAV_5632): Zinc ABC transporter, inner membrane permease protein ZnuB
  zur (SAV_5631): Zinc homeostasis transcriptional regulator Zur, Fur family
Operon rpmB2-rpsN2-SC03431
  Site: TACTGAAAACGACTTCCATTT at -75 (score 5.7)
  rpmB2 (SAV_4642): LSU ribosomal protein L28p
  rpsN2 (SAV_4641): SSU ribosomal protein S14p
  SC03431 (SAV_4640): possible membrane protein
Operon rpmG2-rpmE2-yciC-rpsR2
  Site: AAATGGAAGTCGTTTTCAGTA at -31 (score 5.7)
  rpmG2 (SAV_4643): LSU ribosomal protein L33p
  rpmE2 (SAV_4644): LSU ribosomal protein L31p
  yciC (SAV_4645): Putative metal chaperone, involved in Zn homeostasis, GTPase of COG0523 family
  rpsR2 (SAV_4646): SSU ribosomal protein S18p
